Transport, Vacuolar in Saccharomyces cerevisiae S288C
Subsystem of iMM904, a genome-scale metabolic model of Saccharomyces cerevisiae S288C. It holds 26 reactions and 10 genes.

- L-Arginine [cytosol] + H+ [vacuole] → L-Arginine [vacuole] + H+ [cytosol]. L arginine transport in via proton antiport  vacuolar, encoded by VBA2.
- L-Aspartate [vacuole] + H+ [vacuole] → L-Aspartate [cytosol] + H+ [cytosol]. L aspartate transport out via proton symport  vacuolar, encoded by AVT6.
- CO2 [cytosol] ⇌ CO2 [vacuole]. CO2 vacuolar transport, no gene assigned.
- L-Glutamate [vacuole] + H+ [vacuole] → L-Glutamate [cytosol] + H+ [cytosol]. L glutamate transport out via proton symport  vacuolar, encoded by AVT6.
- Glycogen [cytosol] → Glycogen [vacuole]. Glycogen vacuolar  transport  via autophagy, no gene assigned.
- ATP [vacuole] + Reduced glutathione [cytosol] + H2O [vacuole] → ADP [vacuole] + Reduced glutathione [vacuole] + H+ [vacuole] + Phosphate [vacuole]. Reduced glutathione via ABC system  vacuolar, encoded by YCF1.
- D-Glucose [cytosol] ⇌ D-Glucose [vacuole]. Glucose transport  vacuolar, no gene assigned.
- H2O [cytosol] ⇌ H2O [vacuole]. H2O transport  vacuolar, no gene assigned.
- H+ [vacuole] + L-Histidine [cytosol] → H+ [cytosol] + L-Histidine [vacuole]. L histidine transport in via proton antiport  vacuolar, encoded by VBA2 or VBA1 or VBA3.
- L Cystine [vacuole] + H+ [vacuole] → L Cystine [cytosol] + H+ [cytosol]. L cystine transport via proton symport  vacuolar, encoded by ERS1.
- H+ [vacuole] + L-Lysine [cytosol] → H+ [cytosol] + L-Lysine [vacuole]. L lysine transport in via proton antiport  vacuolar, encoded by VBA2 or VBA3 or VBA1.
- Phosphatidylethanolamine yeast specific [cytosol] ⇌ Phosphatidylethanolamine yeast specific [vacuole]. Phosphatidylethanolamine vacuolar transport  yeast specific, no gene assigned.
- H+ [cytosol] + Phosphate [cytosol] ⇌ H+ [vacuole] + Phosphate [vacuole]. Phosphate vacuolar transport via proton symport, no gene assigned.
- ATP [vacuole] + H2O [vacuole] + Taurocholic acid [cytosol] → ADP [vacuole] + H+ [vacuole] + Phosphate [vacuole] + Taurocholic acid [vacuole]. Taurcholate via ABC system  vacuolar, encoded by YBT1.
- H+ [cytosol] + Trehalose [cytosol] ⇌ H+ [vacuole] + Trehalose [vacuole]. Trehalose vacuolar transport via proton symport, no gene assigned.
- Phosphatidylserine yeast specific [cytosol] ⇌ Phosphatidylserine yeast specific [vacuole]. Phosphatidylserine vacuolar transport  yeast specific, no gene assigned.
- L-Asparagine [cytosol] + H+ [vacuole] → L-Asparagine [vacuole] + H+ [cytosol]. L asparagine transport in via proton antiport  vacuolar, encoded by AVT1.
- L-Asparagine [vacuole] + H+ [vacuole] → L-Asparagine [cytosol] + H+ [cytosol]. L asparagine transport out via proton symport  vacuolar, encoded by AVT3 or AVT4.
- L-Glutamine [cytosol] + H+ [vacuole] → L-Glutamine [vacuole] + H+ [cytosol]. L glutamine transport in via proton antiport  vacuolar, encoded by AVT1.
- L-Glutamine [vacuole] + H+ [vacuole] → L-Glutamine [cytosol] + H+ [cytosol]. L glutamine transport out via proton symport  vacuolar, encoded by AVT3 or AVT4.
- H+ [vacuole] + L-Isoleucine [cytosol] → H+ [cytosol] + L-Isoleucine [vacuole]. L isoleucine transport in via proton antiport  vacuolar, encoded by AVT1.
- H+ [vacuole] + L-Isoleucine [vacuole] → H+ [cytosol] + L-Isoleucine [cytosol]. L isoleucine transport out via proton symport  vacuolar, encoded by AVT3 or AVT4.
- H+ [vacuole] + L-Leucine [cytosol] → H+ [cytosol] + L-Leucine [vacuole]. L leucine transport in via proton antiport  vacuolar, encoded by AVT1.
- H+ [vacuole] + L-Leucine [vacuole] → H+ [cytosol] + L-Leucine [cytosol]. L leucine transport out via proton symport  vacuolar, encoded by AVT4 or AVT3.
- H+ [vacuole] + L-Tyrosine [cytosol] → H+ [cytosol] + L-Tyrosine [vacuole]. L tyrosine transport in via proton antiport  vacuolar, encoded by VBA2 or AVT1.
- H+ [vacuole] + L-Tyrosine [vacuole] → H+ [cytosol] + L-Tyrosine [cytosol]. L tyrosine transport out via proton symport  vacuolar, encoded by AVT3 or AVT4.

Genes: VBA2, AVT1, AVT3, AVT4, AVT6, YCF1, VBA1, VBA3, ERS1, YBT1